Compound: (7R,8S)-8-Amino-7-(carboxyamino)nonanoate
KEGG compound C22464

Properties:
* Formula: C10H20N2O4
* Exact mass: 232.1423
* Mol weight: 232.28

Reactions:
* (8S)-8-Amino-7-oxononanoate + Protein lysine + CO2 <=> (7R,8S)-8-Amino-7-(carboxyamino)nonanoate + [Protein]-(S)-2-amino-6-oxohexanoate (R12948, EC 2.6.1.121)
* [Protein]-N6-[(2S,3R)-2-amino-8-carboxyoctan-3-yl]-L-lysine + CO2 + H2O + NADP+ <=> (7R,8S)-8-Amino-7-(carboxyamino)nonanoate + [Protein]-(S)-2-amino-6-oxohexanoate + NADPH + H+ (R12950, EC 2.6.1.121)
* [Protein]-N6-[(2S,3R)-2-amino-8-carboxyoctan-3-yl]-L-lysine + CO2 + H2O + NAD+ <=> (7R,8S)-8-Amino-7-(carboxyamino)nonanoate + [Protein]-(S)-2-amino-6-oxohexanoate + NADH + H+ (R12953, EC 2.6.1.121)

Cross-references:
* PubChem: 497619823
* PDB-CCD: DSD[PDBj]
